A KEGG ortholog group

The ortholog described above: small nucleolar RNA SNORA51
KEGG ortholog K28339
Symbol: SNORA51, ACA51

[Genes in model organisms]
* Homo sapiens (human): 124900181, 124900207, 124900243, 124900267, 124900473, 124900530, 124900531, SNORA51
